A compound

## Properties
* Formula: C4H4N2OS
* Exact mass: 128.0044
* Mol weight: 128.15

Name of this compound: Thiouracil
KEGG compound C19304
Also called: 4-Hydroxy-2-pyrimidinethiol

## Cross-references
* CAS: 141-90-2
* PubChem: 124489976
* PDB-CCD: TUL[PDBj]
